PFK2 (SGD:S000004818)
GO-CAM causal activity model. Organism: Saccharomyces cerevisiae S288C.

Annotated activities:
- PFK2 has 5'-3' RNA helicase activity [PMID 41816908]
- PFK2 has mRNA 3'-UTR binding; input CLN3 [PMID 41816908]
- PFK2 has mRNA 3'-UTR binding; input BUB3 [PMID 41816908]
- PFK2 has mRNA 5'-UTR binding; input CLN3 [PMID 41816908]
- PFK2 has mRNA CDS binding; input CLN3 [PMID 41816908]
- PFK2 has mRNA binding [PMID 21124907]
- PFK2 acts in regulation of intracellular pH [PMID 24860096]
- PFK2 acts in vacuolar acidification [PMID 24860096]
- PFK2 acts causally upstream of or within positive regulation of cytoplasmic translation [PMID 41816908]
- PFK2 acts in vacuolar proton-transporting V-type ATPase complex assembly [PMID 24860096]
- PFK2 acts in glycolytic process [PMID 27226568, PMID 2965996, PMID 3000145]
- PFK2 has ribosome binding; part of cellular response to glucose stimulus [PMID 41816908]
Other statements:
- PFK2 (contributes to 6-phosphofructokinase activity) [PMID 3007939]
- PFK2 (located in cytoplasm) [PMID 11914276]
- PFK2 (located in mitochondrion) [PMID 16962558]
- PFK2 (part of 6-phosphofructokinase complex) [PMID 21241708]
- PFK2 (part of 6-phosphofructokinase complex) [PMID 4271029]
- PFK2 (part of 6-phosphofructokinase complex) [PMID 6231961]